Relations of Homo sapiens alpha-D-Manp-(1->4)-beta-D-GlcpNAc in Recon X, through Pathway Commons
Pathway Commons derived these pairs by rule from the database's reactions. Any PMIDs belong to those reactions, and may not test the pair.

alpha-D-Manp-(1->4)-beta-D-GlcpNAc is used to produce D-mannose [PMID 9384606]; aldehydo-N-acetyl-D-glucosamine [PMID 9384606].